# WANG_MIR413

Organism: Arabidopsis thaliana
Source: PlantGSEA

Putative targets of miR413 by Wang et al. Prediction and identification of Arabidopsis thaliana microRNAs and their mRNA targets, Genome Biology 2004, 5:R65

Background: A class of eukaryotic non-coding RNAs termed microRNAs (miRNAs) interact with target mRNAs by sequence complementarity to regulate their expression. The low abundance of some miRNAs and their time- and tissue-specific expression patterns make experimental miRNA identification difficult. We present here a computational method for genome-wide prediction of Arabidopsis thaliana microRNAs and their target mRNAs. This method uses characteristic features of known plant miRNAs as criteria to search for miRNAs conserved between Arabidopsis and Oryza sativa. Extensive sequence complementarity between miRNAs and their target mRNAs is used to predict miRNA-regulated Arabidopsis transcripts. Results: Our prediction covered 63% of known Arabidopsis miRNAs and identified 83 new miRNAs. Evidence for the expression of 25 predicted miRNAs came from northern blots, their presence in the Arabidopsis Small RNA Project database, and massively parallel signature sequencing (MPSS) data. Putative targets functionally conserved between Arabidopsis and O. sativa were identified for most newly identified miRNAs. Independent microarray data showed that the expression levels of some mRNA targets anti-correlated with the accumulation pattern of their corresponding regulatory miRNAs. The cleavage of three target mRNAs by miRNA binding was validated in 5' RACE experiments. Conclusions:We identified new plant miRNAs conserved between Arabidopsis and O. sativa and report a wide range of transcripts as potential miRNA targets. Because MPSS data are generated from polyadenylated RNA molecules, our results suggest that at least some miRNA precursors are polyadenylated at certain stages. The broad range of putative miRNA targets indicates that miRNAs participate in the regulation of a variety of biological processes.

Genes (11):
- AT1G09410 (pentatricopeptide (PPR) repeat-containing protein)
- AT1G18485 (Pentatricopeptide repeat (PPR) superfamily protein)
- AT2G41080 (pentatricopeptide (PPR) repeat protein)
- AT3G04750 (Tetratricopeptide repeat (TPR)-like superfamily protein)
- AT3G28660 (Tetratricopeptide repeat (TPR)-like superfamily protein)
- AT4G14050 (Pentatricopeptide repeat (PPR) superfamily protein)
- AT5G02830 (Tetratricopeptide repeat (TPR)-like superfamily protein)
- AT5G55840 (PPR superfamily protein)
- AT5G64270 (splicing factor)
- LAF1 (myb domain protein 18)
- MYB115 (myb domain protein 115)

Authors: Liming Lai and Xijin Ge
Collection: miRNA
